methylammonium (Homo sapiens): relations recorded in Recon X
Pathway Commons derived these pairs by rule from the database's reactions. Any PMIDs belong to those reactions, and may not test the pair.

methylammonium is produced from adrenaline [PMID 8920635, 9653080, 15035803].
methylammonium is used to produce ammonium [PMID 9131641, 11136547, 14715500]; formaldehyde [PMID 9131641, 11136547, 14715500]; hydrogen peroxide [PMID 9131641, 11136547, 14715500].